Pathway figure: Extrinsic signaling pathways governing stemness of pluripotent stem cells
Paper: FGF Signaling Pathway: A Key Regulator of Stem Cell Pluripotency. Majid Mossahebi-Mohammadi, et al. Front Cell Dev Biol. 2020;8:79. PMC7040165, FIGURE 1
Automatic matches of the figure's words to Homo sapiens gene names (unchecked): LIF, NODAL, GAK, SON, NANOG

Caption: Extrinsic signaling pathways governing stemness of pluripotent stem cells. Pluripotency and self-renewal characteristics of stem cells modulated by positive or negative regulation of SOX2, NANOG, and OCT3/4 by various signaling pathways in the nucleus of both mouse and human. (A) Mouse naïve pluripotency mainly controlled by LIF/STAT3, BMP4, Wnt/β-Catenin, and FGF4/ERK signaling pathways. LIF maintains pluripotency through binding to its receptor, gp130/LIFR, followed by activation of JAK/STAT3. Phosphorylated STAT3 interacts with KLF4 and maintains the pluripotency through OCT3/4. BMP4/SMAD signaling controls core transcriptional TFs through interaction with KLF4. FGF4/ERK signaling promotes differentiation of mESCs through JNK/c-JUN and MEK/ERK pathways as downstream regulators. (B) Primed state of pluripotency in mEpiSCs, hESC, and hiPSCs is mainly controlled by FGF2/ERK and TGFβ/Activin/Nodal pathways. FGF2 acts through PI3K/AKT, PLCγ and MEK/ERK. TGF/SMAD pathway directly controls pluripotency through interaction with NANOG. IGF2 binding to IGF1R activates PI3K/AKT pathway and regulates stemness by interaction with SOX2. Inhibitors and activators of signaling pathways showed by red blunt-headed and dark blue arrows, respectively.
